Reaction: adenosine 3',5'-bisphosphate + beta-D-3-sulfogalactosyl-(1->4)-beta-D-glucosyl-(1<->1')-N-acylsphing-4-enine = 3'-phosphoadenylyl sulfate + Galactosyl glucosyl ceramide
Not balanced or not checked.
Compounds:
- adenosine 3',5'-bisphosphate (MNXM1103458; chebi:58343), C10H11N5O10P2, charge -4, SMILES NC1=NC=NC2=C1N=CN2[C@@H]1O[C@H](COP(=O)([O-])[O-])[C@@H](OP(=O)([O-])[O-])[C@H]1O
- beta-D-3-sulfogalactosyl-(1->4)-beta-D-glucosyl-(1<->1')-N-acylsphing-4-enine (MNXM738649; chebi:78426), C31H55NO16S*, charge -1, SMILES [*]C(=O)N[C@@H](CO[C@@H]1O[C@H](CO)[C@@H](O[C@@H]2O[C@H](CO)[C@H](O)[C@H](OS(=O)(=O)[O-])[C@H]2O)[C@H](O)[C@H]1O)[C@H](O)/C=C/CCCCCCCCCCCCC
- 3'-phosphoadenylyl sulfate (MNXM1104555; chebi:58339), C10H11N5O13P2S, charge -4, SMILES NC1=NC=NC2=C1N=CN2[C@@H]1O[C@H](COP(=O)([O-])OS(=O)(=O)[O-])[C@@H](OP(=O)([O-])[O-])[C@H]1O
- Galactosyl glucosyl ceramide (MNXM162474; biggM:galgluside_cho)

The same reaction in each source database:
- BiGG: Adenosine 3',5'-bisphosphate + Lactosylceramide sulfate = 3'-Phosphoadenylyl sulfate + Galactosyl glucosyl ceramide

Names: RE2722

Source identifiers: BiGG RE2722C, BiGG RE2722G
MetaNetX MNXR103722
